Organism: Homo sapiens
Source: PhosphoSitePlus regulatory sites

Modified sites with a known effect (1):
- S12 phosphorylation: AGYLRRAsVAQLTQE | function: molecular association, regulation; protein conformation | other binding: Other (disrupted) | note: disrupts binding with phospho enol pyruvate;  energetic coupling of S12 phosphorylation and oxidation of Cys 436 to phosphoethanolamine binding | PMID 22052499; 23270483

Protein: PKLR (pyruvate kinase L/R)
Protein type: Carbohydrate Metabolism - glycolysis and gluconeogenesis; Carbohydrate Metabolism - pyruvate; EC 2.7.1.40; Kinase, other; Nucleotide Metabolism - purine
UniProt: P30613-2
